Phytoestrogens (part 1 of 2)
Homo sapiens, Comparative Toxicogenomics Database, MeSH D048789

Phytoestrogens results in increased expression of mRNA:
- ANLN, ASPM, ATAD2, AURKB, BIRC5, CCNA2, CDC6, CDK1, CDT1, CENPK, CENPU, DLGAP5, ESPL1, FOXM1, MND1, KIF15, KIF2C, MCM10, MKI67, MYBL1, MYBL2, NCAPH, NDC80, NUF2, NUSAP1, OIP5, PBK, PRIM1, RAD51, RRM2, SHCBP1, SPC24, SPC25, TCF19, TK1, TMPRSS3, TOP2A, TTK, TYMS, UHRF1 (PMID 18310284)
- ALPL, TFF1, VWF (PMID 16019205)
- ESR2 (PMID 16033089)
- PGR (PMID 16076101)
- TRIM21 (PMID 9833039)

Phytoestrogens results in decreased expression of mRNA:
- ESR1 (PMID 16033089)
- IL6 (PMID 16019205)

Phytoestrogens results in increased expression of protein:
- ESR2 (PMID 16033089)
- TRIM21 (PMID 9833039)

Phytoestrogens results in increased activity of protein:
- ALPL (PMID 16019205)

Phytoestrogens results in decreased expression of protein:
- ESR1 (PMID 16033089)

Phytoestrogens analog binds to protein:
- ESR2 (PMID 15887952)

Phytoestrogens binds to protein:
- ESR2 (PMID 16566672)

Interactions in context:
- [Plasticizers co-treated with Cosmetics co-treated with Flame Retardants co-treated with perfluorooctanoic acid co-treated with Phytoestrogens] results in increased expression of ACSS3 mRNA (PMID 33325755)
- [Plasticizers co-treated with Cosmetics co-treated with Flame Retardants co-treated with perfluorooctanoic acid co-treated with Phytoestrogens] results in increased expression of AOX1 mRNA (PMID 33325755)
- AR protein mutant form results in increased susceptibility to Phytoestrogens (PMID 27473015)
- [AR protein mutant form results in increased susceptibility to Phytoestrogens] which results in increased activity of AR protein mutant form (PMID 27473015)
- [Plasticizers co-treated with Cosmetics co-treated with Flame Retardants co-treated with perfluorooctanoic acid co-treated with Phytoestrogens] results in decreased expression of ARHGDIG mRNA (PMID 33325755)
- [Plasticizers co-treated with Cosmetics co-treated with Flame Retardants co-treated with perfluorooctanoic acid co-treated with Phytoestrogens] results in decreased expression of ASS1 mRNA (PMID 33325755)
- [Plasticizers co-treated with Cosmetics co-treated with Flame Retardants co-treated with perfluorooctanoic acid co-treated with Phytoestrogens] results in increased expression of ATP6V0A4 mRNA (PMID 33325755)
- [Plasticizers co-treated with Cosmetics co-treated with Flame Retardants co-treated with perfluorooctanoic acid co-treated with Phytoestrogens] results in increased expression of BCAS3 mRNA (PMID 33325755)
- [Plasticizers co-treated with Cosmetics co-treated with Flame Retardants co-treated with perfluorooctanoic acid co-treated with Phytoestrogens] results in increased expression of BCL2L1 mRNA (PMID 33325755)
- [Plasticizers co-treated with Cosmetics co-treated with Flame Retardants co-treated with perfluorooctanoic acid co-treated with Phytoestrogens] results in decreased expression of BRI3BP mRNA (PMID 33325755)
- [Plasticizers co-treated with Cosmetics co-treated with Flame Retardants co-treated with perfluorooctanoic acid co-treated with Phytoestrogens] results in increased expression of C1ORF115 mRNA (PMID 33325755)
- [Plasticizers co-treated with Cosmetics co-treated with Flame Retardants co-treated with perfluorooctanoic acid co-treated with Phytoestrogens] results in decreased expression of C1QBP mRNA (PMID 33325755)
- [Plasticizers co-treated with Cosmetics co-treated with Flame Retardants co-treated with perfluorooctanoic acid co-treated with Phytoestrogens] results in increased expression of CACFD1 mRNA (PMID 33325755)
- [Plasticizers co-treated with Cosmetics co-treated with Flame Retardants co-treated with perfluorooctanoic acid co-treated with Phytoestrogens] results in decreased expression of CCN5 mRNA (PMID 33325755)
- [Plasticizers co-treated with Cosmetics co-treated with Flame Retardants co-treated with perfluorooctanoic acid co-treated with Phytoestrogens] results in increased expression of CD55 mRNA (PMID 33325755)
- [Plasticizers co-treated with Cosmetics co-treated with Flame Retardants co-treated with perfluorooctanoic acid co-treated with Phytoestrogens] results in decreased expression of CDCA5 mRNA (PMID 33325755)
- [Plasticizers co-treated with Cosmetics co-treated with Flame Retardants co-treated with perfluorooctanoic acid co-treated with Phytoestrogens] results in decreased expression of CDV3 mRNA (PMID 33325755)
- [Plasticizers co-treated with Cosmetics co-treated with Flame Retardants co-treated with perfluorooctanoic acid co-treated with Phytoestrogens] results in increased expression of CERS4 mRNA (PMID 33325755)
- [Plasticizers co-treated with Cosmetics co-treated with Flame Retardants co-treated with perfluorooctanoic acid co-treated with Phytoestrogens] results in decreased expression of CRABP1 mRNA (PMID 33325755)
- [Plasticizers co-treated with Cosmetics co-treated with Flame Retardants co-treated with perfluorooctanoic acid co-treated with Phytoestrogens] results in increased expression of CSTA mRNA (PMID 33325755)
- [Plasticizers co-treated with Cosmetics co-treated with Flame Retardants co-treated with perfluorooctanoic acid co-treated with Phytoestrogens] results in decreased expression of CTSD mRNA (PMID 33325755)
- [Plasticizers co-treated with Cosmetics co-treated with Flame Retardants co-treated with perfluorooctanoic acid co-treated with Phytoestrogens] results in increased expression of CTSH mRNA (PMID 33325755)
- [Plasticizers co-treated with Cosmetics co-treated with Flame Retardants co-treated with perfluorooctanoic acid co-treated with Phytoestrogens] results in decreased expression of CXCL12 mRNA (PMID 33325755)
- CYP17A1 gene SNP affects the susceptibility to [Phytoestrogens results in increased abundance of 2,3-bis(3'-hydroxybenzyl)butyrolactone] (PMID 16702327)
- CYP17A1 gene SNP affects the susceptibility to [Phytoestrogens results in increased abundance of matairesinol] (PMID 16702327)
- [Plasticizers co-treated with Cosmetics co-treated with Flame Retardants co-treated with perfluorooctanoic acid co-treated with Phytoestrogens] results in increased expression of DAB2 mRNA (PMID 33325755)
- [Plasticizers co-treated with Cosmetics co-treated with Flame Retardants co-treated with perfluorooctanoic acid co-treated with Phytoestrogens] results in decreased expression of DARS2 mRNA (PMID 33325755)
- [Plasticizers co-treated with Cosmetics co-treated with Flame Retardants co-treated with perfluorooctanoic acid co-treated with Phytoestrogens] results in decreased expression of DPYSL4 mRNA (PMID 33325755)
- [Plasticizers co-treated with Cosmetics co-treated with Flame Retardants co-treated with perfluorooctanoic acid co-treated with Phytoestrogens] results in increased expression of EFEMP1 mRNA (PMID 33325755)
- Phytoestrogens binds to and results in increased activity of ESR1 protein (PMID 16076101)
- ESR2 promoter SNP affects the susceptibility to Phytoestrogens (PMID 16921512)
- Phytoestrogens binds to and results in increased activity of ESR2 protein (PMID 16076101)
- Phytoestrogens inhibits the reaction [Estradiol binds to ESR2 protein] (PMID 16566672)
- [Plasticizers co-treated with Cosmetics co-treated with Flame Retardants co-treated with perfluorooctanoic acid co-treated with Phytoestrogens] results in increased expression of FAM210B mRNA (PMID 33325755)
- [Plasticizers co-treated with Cosmetics co-treated with Flame Retardants co-treated with perfluorooctanoic acid co-treated with Phytoestrogens] results in decreased expression of FGFRL1 mRNA (PMID 33325755)
- [Plasticizers co-treated with Cosmetics co-treated with Flame Retardants co-treated with perfluorooctanoic acid co-treated with Phytoestrogens] results in decreased expression of FKBP4 mRNA (PMID 33325755)
- [Plasticizers co-treated with Cosmetics co-treated with Flame Retardants co-treated with perfluorooctanoic acid co-treated with Phytoestrogens] results in decreased expression of FKBP5 mRNA (PMID 33325755)
- [Plasticizers co-treated with Cosmetics co-treated with Flame Retardants co-treated with perfluorooctanoic acid co-treated with Phytoestrogens] results in increased expression of FOXD3-AS1 mRNA (PMID 33325755)
- [Plasticizers co-treated with Cosmetics co-treated with Flame Retardants co-treated with perfluorooctanoic acid co-treated with Phytoestrogens] results in decreased expression of GAL mRNA (PMID 33325755)
- [Plasticizers co-treated with Cosmetics co-treated with Flame Retardants co-treated with perfluorooctanoic acid co-treated with Phytoestrogens] results in increased expression of GDPD3 mRNA (PMID 33325755)
- [Plasticizers co-treated with Cosmetics co-treated with Flame Retardants co-treated with perfluorooctanoic acid co-treated with Phytoestrogens] results in increased expression of H1-2 mRNA (PMID 33325755)
- [Plasticizers co-treated with Cosmetics co-treated with Flame Retardants co-treated with perfluorooctanoic acid co-treated with Phytoestrogens] results in decreased expression of H19 mRNA (PMID 33325755)
- [Plasticizers co-treated with Cosmetics co-treated with Flame Retardants co-treated with perfluorooctanoic acid co-treated with Phytoestrogens] results in decreased expression of IGFBP4 mRNA (PMID 33325755)
- [Plasticizers co-treated with Cosmetics co-treated with Flame Retardants co-treated with perfluorooctanoic acid co-treated with Phytoestrogens] results in decreased expression of IGSF1 mRNA (PMID 33325755)
- [Plasticizers co-treated with Cosmetics co-treated with Flame Retardants co-treated with perfluorooctanoic acid co-treated with Phytoestrogens] results in increased expression of IL1R1 mRNA (PMID 33325755)
- [Plasticizers co-treated with Cosmetics co-treated with Flame Retardants co-treated with perfluorooctanoic acid co-treated with Phytoestrogens] results in decreased expression of IL27RA mRNA (PMID 33325755)
- [Plasticizers co-treated with Cosmetics co-treated with Flame Retardants co-treated with perfluorooctanoic acid co-treated with Phytoestrogens] results in decreased expression of ISG20 mRNA (PMID 33325755)
- [Plasticizers co-treated with Cosmetics co-treated with Flame Retardants co-treated with perfluorooctanoic acid co-treated with Phytoestrogens] results in decreased expression of ITGA5 mRNA (PMID 33325755)
- [Plasticizers co-treated with Cosmetics co-treated with Flame Retardants co-treated with perfluorooctanoic acid co-treated with Phytoestrogens] results in decreased expression of KCNK6 mRNA (PMID 33325755)
- [Plasticizers co-treated with Cosmetics co-treated with Flame Retardants co-treated with perfluorooctanoic acid co-treated with Phytoestrogens] results in increased expression of LIMA1 mRNA (PMID 33325755)
- [Plasticizers co-treated with Cosmetics co-treated with Flame Retardants co-treated with perfluorooctanoic acid co-treated with Phytoestrogens] results in decreased expression of LINC00052 mRNA (PMID 33325755)
- [Plasticizers co-treated with Cosmetics co-treated with Flame Retardants co-treated with perfluorooctanoic acid co-treated with Phytoestrogens] results in increased expression of LINC01213 mRNA (PMID 33325755)
- [Plasticizers co-treated with Cosmetics co-treated with Flame Retardants co-treated with perfluorooctanoic acid co-treated with Phytoestrogens] results in decreased expression of ME1 mRNA (PMID 33325755)
- [Plasticizers co-treated with Cosmetics co-treated with Flame Retardants co-treated with perfluorooctanoic acid co-treated with Phytoestrogens] results in increased expression of MIPEP mRNA (PMID 33325755)
- [Plasticizers co-treated with Cosmetics co-treated with Flame Retardants co-treated with perfluorooctanoic acid co-treated with Phytoestrogens] results in increased expression of MYO1B mRNA (PMID 33325755)
- [Plasticizers co-treated with Cosmetics co-treated with Flame Retardants co-treated with perfluorooctanoic acid co-treated with Phytoestrogens] results in decreased expression of NRGN mRNA (PMID 33325755)
- [Plasticizers co-treated with Cosmetics co-treated with Flame Retardants co-treated with perfluorooctanoic acid co-treated with Phytoestrogens] results in decreased expression of NUDC mRNA (PMID 33325755)
- [Plasticizers co-treated with Cosmetics co-treated with Flame Retardants co-treated with perfluorooctanoic acid co-treated with Phytoestrogens] results in decreased expression of OLFM1 mRNA (PMID 33325755)
- [Plasticizers co-treated with Cosmetics co-treated with Flame Retardants co-treated with perfluorooctanoic acid co-treated with Phytoestrogens] results in decreased expression of ORC1 mRNA (PMID 33325755)
- [Plasticizers co-treated with Cosmetics co-treated with Flame Retardants co-treated with perfluorooctanoic acid co-treated with Phytoestrogens] results in decreased expression of PDZK1 mRNA (PMID 33325755)
- [Plasticizers co-treated with Cosmetics co-treated with Flame Retardants co-treated with perfluorooctanoic acid co-treated with Phytoestrogens] results in decreased expression of PGR mRNA (PMID 33325755)
- [Plasticizers co-treated with Cosmetics co-treated with Flame Retardants co-treated with perfluorooctanoic acid co-treated with Phytoestrogens] results in decreased expression of PPM1E mRNA (PMID 33325755)
- [Plasticizers co-treated with Cosmetics co-treated with Flame Retardants co-treated with perfluorooctanoic acid co-treated with Phytoestrogens] results in decreased expression of PRSS23 mRNA (PMID 33325755)
- [Plasticizers co-treated with Cosmetics co-treated with Flame Retardants co-treated with perfluorooctanoic acid co-treated with Phytoestrogens] results in decreased expression of PTP4A1 mRNA (PMID 33325755)
- [Plasticizers co-treated with Cosmetics co-treated with Flame Retardants co-treated with perfluorooctanoic acid co-treated with Phytoestrogens] results in increased expression of PTPRU mRNA (PMID 33325755)
- [Plasticizers co-treated with Cosmetics co-treated with Flame Retardants co-treated with perfluorooctanoic acid co-treated with Phytoestrogens] results in increased expression of RHOBTB2 mRNA (PMID 33325755)
- [Plasticizers co-treated with Cosmetics co-treated with Flame Retardants co-treated with perfluorooctanoic acid co-treated with Phytoestrogens] results in increased expression of RILPL2 mRNA (PMID 33325755)
- [Plasticizers co-treated with Cosmetics co-treated with Flame Retardants co-treated with perfluorooctanoic acid co-treated with Phytoestrogens] results in decreased expression of RNASEH2A mRNA (PMID 33325755)
- [Plasticizers co-treated with Cosmetics co-treated with Flame Retardants co-treated with perfluorooctanoic acid co-treated with Phytoestrogens] results in decreased expression of SDK2 mRNA (PMID 33325755)
- [Plasticizers co-treated with Cosmetics co-treated with Flame Retardants co-treated with perfluorooctanoic acid co-treated with Phytoestrogens] results in decreased expression of SERPINA3 mRNA (PMID 33325755)
- [Plasticizers co-treated with Cosmetics co-treated with Flame Retardants co-treated with perfluorooctanoic acid co-treated with Phytoestrogens] results in increased expression of SERPINB1 mRNA (PMID 33325755)
- [Plasticizers co-treated with Cosmetics co-treated with Flame Retardants co-treated with perfluorooctanoic acid co-treated with Phytoestrogens] results in increased expression of SH3YL1 mRNA (PMID 33325755)
- [Plasticizers co-treated with Cosmetics co-treated with Flame Retardants co-treated with perfluorooctanoic acid co-treated with Phytoestrogens] results in decreased expression of SHCBP1 mRNA (PMID 33325755)
- [Plasticizers co-treated with Cosmetics co-treated with Flame Retardants co-treated with perfluorooctanoic acid co-treated with Phytoestrogens] results in decreased expression of SIAH2 mRNA (PMID 33325755)
- [Plasticizers co-treated with Cosmetics co-treated with Flame Retardants co-treated with perfluorooctanoic acid co-treated with Phytoestrogens] results in increased expression of SLC35C1 mRNA (PMID 33325755)
- [Plasticizers co-treated with Cosmetics co-treated with Flame Retardants co-treated with perfluorooctanoic acid co-treated with Phytoestrogens] results in increased expression of SLC38A1 mRNA (PMID 33325755)
- [Plasticizers co-treated with Cosmetics co-treated with Flame Retardants co-treated with perfluorooctanoic acid co-treated with Phytoestrogens] results in decreased expression of SLC3A2 mRNA (PMID 33325755)
- [Plasticizers co-treated with Cosmetics co-treated with Flame Retardants co-treated with perfluorooctanoic acid co-treated with Phytoestrogens] results in decreased expression of SLC7A5 mRNA (PMID 33325755)
- [Plasticizers co-treated with Cosmetics co-treated with Flame Retardants co-treated with perfluorooctanoic acid co-treated with Phytoestrogens] results in decreased expression of SYTL5 mRNA (PMID 33325755)
- [Plasticizers co-treated with Cosmetics co-treated with Flame Retardants co-treated with perfluorooctanoic acid co-treated with Phytoestrogens] results in increased expression of TEN1 mRNA (PMID 33325755)
- [Plasticizers co-treated with Cosmetics co-treated with Flame Retardants co-treated with perfluorooctanoic acid co-treated with Phytoestrogens] results in decreased expression of TFDP1 mRNA (PMID 33325755)
- [Plasticizers co-treated with Cosmetics co-treated with Flame Retardants co-treated with perfluorooctanoic acid co-treated with Phytoestrogens] results in decreased expression of TIPARP mRNA (PMID 33325755)
- [Plasticizers co-treated with Cosmetics co-treated with Flame Retardants co-treated with perfluorooctanoic acid co-treated with Phytoestrogens] results in decreased expression of TUBA4A mRNA (PMID 33325755)

Effects on cell and tissue processes:
- [Plasticizers co-treated with Cosmetics co-treated with Flame Retardants co-treated with perfluorooctanoic acid co-treated with Phytoestrogens] affects adenine metabolic process, in MCF-7 Cells (PMID 33325755)
- [[Plasticizers co-treated with Cosmetics co-treated with Flame Retardants co-treated with perfluorooctanoic acid co-treated with Phytoestrogens] affects adenine metabolic process] which affects the abundance of Adenine, in MCF-7 Cells (PMID 33325755)
- [Plasticizers co-treated with Cosmetics co-treated with Flame Retardants co-treated with perfluorooctanoic acid co-treated with Phytoestrogens] affects adenosine metabolic process, in MCF-7 Cells (PMID 33325755)
- [[Plasticizers co-treated with Cosmetics co-treated with Flame Retardants co-treated with perfluorooctanoic acid co-treated with Phytoestrogens] affects adenosine metabolic process] which affects the abundance of 5'-methylthioadenosine, in MCF-7 Cells (PMID 33325755)
- [[Plasticizers co-treated with Cosmetics co-treated with Flame Retardants co-treated with perfluorooctanoic acid co-treated with Phytoestrogens] affects adenosine metabolic process] which affects the abundance of Adenosine, in MCF-7 Cells (PMID 33325755)
- [[Plasticizers co-treated with Cosmetics co-treated with Flame Retardants co-treated with perfluorooctanoic acid co-treated with Phytoestrogens] affects ADP metabolic process] which affects the abundance of Adenosine Diphosphate, in MCF-7 Cells (PMID 33325755)
